Pathway figure: Piezo1 located in different cells regulates bone formation
Paper: The emerging role of Piezo1 in the musculoskeletal system and disease. Lei Lei, et al. Theranostics. 2024;14(10). PMC11234281, F2
Automatic matches of the figure's words to Homo sapiens gene names (unchecked): HP, HLA-DRB1, PPP3CA, RHOA, ROCK1, FAM20C, NOTCH3, NFATC1, SOST, CTNNB1, BMP2, DMP1, MTOR, EDN1, VEGFA, RUNX3, PIEZO1, RUNX2, TNFRSF11B, CD68, CD80, THBS1, MYD88

Caption: Piezo1 located in different cells regulates bone formation. (A) Mechanical stimulation by fluid shear stress (FSS), ECM rigidity, hydrostatic pressure (HP), and biomaterials (WP-TENG, D-PCL@A, and Yoda1 Bilayer membrane) activates Piezo1 channels in mesenchymal stem cells (MSCs), further activates downstream signaling pathway. (B) Activation of Piezo1 in osteoblasts (MSC-derived osteoblasts and MC3TC-E1) by FSS, LIPUS, Piezoelectric micro-vibration stimulation (PMVS), and increasing body weight, and the downstream signaling pathway. (C) FSS, mechanical stretch (MS), and Yoda1 activate Piezo1 in osteocytes to enhance bone formation. (D) Piezo1 mediates mechanical loading enhances M2 macrophage polarization and promotes proliferation, migration, and osteogenic differentiation of BMSCs via secreting TGF-β1. (E) Conditional knockout Piezo1 in endothelial cells (Piezo1Cdh5Cre) impedes bone formation, while Piezo1 activation in intestinal epithelium inhibits bone formation mediated by 5-HT production. Created with BioRender.com
